Reactions and enzymes of one metabolic pathway
- ubiquinol oxidase (non-electrogenic) (EC 1.10.3.11) [Arabidopsis thaliana AOX1A, AOX1B, AOX1C, AOX2, AOX3, AOX4];  (EC 1.11.1); peroxidase (EC 1.11.1.7) [Homo sapiens EPX, LPO; Mus musculus Epx, Lpo; Arabidopsis thaliana PER10, PER11, PER12, PER13, PER14, PER15, PER16, PER17, PER18, PER19, PER1, PER20]; ubiquinol oxidase (H+-transporting) (EC 7.1.1.3) [Escherichia coli K-12 appB, appC, cyoB]; menaquinol oxidase (H+-transporting) (EC 7.1.1.5); quinol oxidase (electrogenic, proton-motive force generating) (EC 7.1.1.7) [Escherichia coli K-12 cydA, cydB, cydX; Bacillus subtilis subsp. subtilis str. 168 cydA, cydB]: 2 ubiquinol + O2 + n H+[side 1] = 2 ubiquinone + 2 H2O + n H+[side 2]
   note: natural substrates
   ids: MetaCyc RXN-19778,RXN-21817,RXN-6883,RXN0-5266,RXN0-5268; BRENDA BR49581,BS424473,BS442059
- D-2-hydroxyacid dehydrogenase (quinone) (EC 1.1.5.10); D-lactate dehydrogenase (quinone) (EC 1.1.5.12) [Escherichia coli K-12 dld]: D-lactate + ubiquinone = pyruvate + ubiquinol
   note: natural substrates
   ids: MetaCyc DLACTDEHYDROGFAD-RXN; BRENDA BS426223
Gene names in square brackets are Swiss-Prot proteins with that EC number.

Pathway: D-lactate to cytochrome bo oxidase electron transfer (MetaCyc pathway; reactions matched in BKMS-react)